Organism: Homo sapiens
EC: 3.6.4.13

Function:
ATP-dependent RNA helicase which is a subunit of the eIF4F complex involved in cap recognition and is required for mRNA binding to ribosome. In the current model of translation initiation, eIF4A unwinds RNA secondary structures in the 5'-UTR of mRNAs which is necessary to allow efficient binding of the small ribosomal subunit, and subsequent scanning for the initiator codon.

Enzyme or complex: Eukaryotic initiation factor 4A-I (EIF4A1) (Eukaryotic initiation factor 4A-I, EIF4A1, UniProt P60842)